Text mining of the figure suggests these Homo sapiens genes: NDUFA2, ATP4A, COX5A, SDHB, OGDH, GPI, GAPDH, BPGM, IDH1, ACLY, PC, DLAT, DLD

Caption: Pathway maps for OFWLT and MFWLT transcriptome and target energy metabolome association analysis. (A) Oxidative phosphorylation, (B) glycolysis/gluconeogenesis, and (C) TCA cycle. Red circles indicated upregulated metabolites, blue circles indicated downregulated metabolites, and white circles represented metabolites not detected in this study. Yellow squares represented upregulated genes, green squares indicated downregulated genes, and white squares represented genes with no or min-imal changes
Paper: Effects of Temperature and Salinity on Ovarian Development and Differences in Energy Metabolism Between Reproduction and Growth During Ovarian Development in the Lateolabrax maculatus. Yangtao Peng, et al. Int J Mol Sci. 2025 Sep;26(17). PMC12427731, F9
Pathway figure: Pathway maps for OFWLT and MFWLT transcriptome and target energy metabolome association analysis
